monensin biosynthetic gene cluster from Streptomyces cinnamonensis (MIBiG BGC0001670)

Organism: Streptomyces cinnamonensis (NCBI taxon 1961)
Biosynthetic class: PKS
Locus: KX263301.1
Annotation: completeness unknown, quality questionable.

Compounds
- monensin: C36H62O11, 670.4292 Da; SMILES CCC1(CCC(O1)C1(C)CCC2(CC(O)C(C)C(O2)C(C)C(OC)C(C)C(O)=O)O1)C1OC(CC1C)C1OC(O)(CO)C(C)CC1C; bioactivity: antibacterial, antifungal, antiviral

Genes, in cluster order
- monCII (ANZ52474.1): MonCII. predicted role: biosynthetic, additional; domains PF00561, Abhydrolase_6
- monE (ANZ52455.1): MonE. predicted role: biosynthetic, additional; domain order oMT
- monT (ANZ52456.1): MonT. predicted role: transport
- monRII (ANZ52457.1): MonRII. predicted role: regulatory
- monAIX (ANZ52458.1): MonAIX. predicted role: biosynthetic, additional; domain order Thioesterase
- monAI (ANZ52459.1): MonAI. predicted role: biosynthetic; domain order PKS_KS(Hybrid-KS) - PKS_AT - ACP - PKS_KS(Modular-KS) - PKS_AT - PKS_DH - PKS_KR - ACP - PKS_Docking_Cterm
- monAII (ANZ52460.1): MonAII. predicted role: biosynthetic; domain order PKS_Docking_Nterm - PKS_KS(Modular-KS) - PKS_AT - PKS_DH - PKS_ER - PKS_KR - ACP - PKS_Docking_Cterm
- monAIII (ANZ52461.1): MonAIII. predicted role: biosynthetic; domain order PKS_Docking_Nterm - PKS_KS(Modular-KS) - PKS_AT - PKS_DH - PKS_KR - PKS_PP - PKS_KS(Modular-KS) - PKS_AT - PKS_DH - PKS_ER - PKS_KR - PKS_PP - PKS_Docking_Cterm
- monAIV (ANZ52462.1): MonAIV. predicted role: biosynthetic; domain order PKS_Docking_Nterm - PKS_KS(Modular-KS) - PKS_AT - PKS_DH - PKS_KR - ACP - PKS_KS(Modular-KS) - PKS_AT - PKS_DH - PKS_ER - PKS_KR - ACP - PKS_Docking_Cterm
- monAV (ANZ52463.1): MonAV. predicted role: biosynthetic; domain order PKS_Docking_Nterm - PKS_KS(Modular-KS) - PKS_AT - PKS_DH - PKS_KR - ACP - PKS_KS(Modular-KS) - PKS_AT - PKS_DH - PKS_ER - PKS_KR - ACP - PKS_Docking_Cterm
- monAVI (ANZ52464.1): MonAVI. predicted role: biosynthetic; domain order PKS_Docking_Nterm - PKS_KS(Modular-KS) - PKS_AT - PKS_KR - PKS_PP - PKS_Docking_Cterm
- monH (ANZ52465.1): MonH. predicted role: regulatory
- monCI (ANZ52466.1): MonCI. predicted role: biosynthetic, additional
- monBII (ANZ52467.1): MonBII
- monBI (ANZ52468.1): MonBI
- monAVIII (ANZ52469.1): MonAVIII. predicted role: biosynthetic; domain order PKS_Docking_Nterm - PKS_KS(Modular-KS) - PKS_AT - PKS_KR - PKS_PP - PKS_KS(Modular-KS) - PKS_AT - PKS_DH - PKS_KR - PKS_PP - PKS_Docking_Cterm
- monAVII (ANZ52470.1): MonAVII. predicted role: biosynthetic; domain order PKS_Docking_Nterm - PKS_KS(Modular-KS) - PKS_AT - PKS_KR - ACP - PKS_Docking_Cterm
- monD (ANZ52471.1): MonD. predicted role: biosynthetic, additional; domains p450
- monRI (ANZ52472.1): MonRI. predicted role: regulatory
- monAX (ANZ52473.1): MonAX. predicted role: biosynthetic, additional; domain order Thioesterase

References: PMID 27718094